# HSD17B10
Organism: Homo sapiens

Complexes listed under this subunit:
1. HSD17B10 x4 [PDB; PDB:2o23, PDB:1u7t]
2. HSD17B10-TRMT10C complex: TRMT10C x2, HSD17B10 x4 [CORUM, ComplexPortal, PDB; PMID 23042678, 29040705, 14755292, 29880640; PDB:9gch, PDB:8cbo]
3. mtRNase P: PRORP, TRMT10C x2, HSD17B10 x4 [CORUM, ComplexPortal, PDB; PMID 29880640, 18984158, 23042678, 34489609, 14755292, 38824131; PDB:7onu, PDB:7ONU, PDB:8CBO, PDB:8cbk]
4. Mitochondrial CCA tRNA nucleotidyltransferase 1 complex: TRMT10C x2, TRNT1, HSD17B10 x4 [ComplexPortal, PDB; PMID 39516281, 38824131, 14755292, 21593607; PDB:8cbm, PDB:8CBO, PDB:8CBM]
5. Mitochondrial RNase Z complex: TRMT10C x2, HSD17B10 x4, ELAC2 [ComplexPortal, PDB; PMID 39516281, 38824131, 14755292, 21593607; PDB:8cbo, PDB:8cbl, PDB:8rr4, PDB:8rr3, PDB:8rr1, PDB:9ey1, PDB:9ey2, PDB:9ey0]